MSR1 (Saccharomyces cerevisiae): relations recorded in KEGG
The pairs below are inferred automatically from reactions and complexes. Any citations are for those, not for the pair itself.

MSR1 catalyses a step that precedes the step catalysed by ARG1; FBP1.